Insulin, CCAAT/Enhancer-Binding Proteins and Lactate Regulate the Human 11Beta-Hydroxysteroid Dehydrogenase Type 2 Gene Expression in Colon Cancer Cell Lines
Insulin, CCAAT/Enhancer-Binding Proteins and Lactate Regulate the Human 11β-Hydroxysteroid Dehydrogenase Type 2 Gene Expression in Colon Cancer Cell Lines. Thomas Andrieu, et al. PLoS One. 2014;9(8):e105354. PMC4136812, F4

mRNAs were quantified 24 h after insulin (10−7 M) treatment using RT2 Profiler PCR Arrays PAHS-30C. Up-regulated transcripts are shown in red and down-regulated transcripts are shown in green.

Possible Homo sapiens genes, matched automatically to the figure's text: IGF1, GAB1, IRS1, GRB2, AEBP1, MTOR, LAP, HDAC1, LDHA, HSD11B2
